MNXR150915: dihydromonacolin L acid,[reduced NADPH---hemoprotein reductase]:oxygen oxidoreductase (3-hydroxylating)

Reaction: monacolin L carboxylate (MNXM145623) + [Oxidized NADPH---hemoprotein reductase] (MNXM729103) + 2 H2O (WATER) = dihydromonacolin L carboxylate (MNXM145633) + [Reduced NADPH---hemoprotein reductase] (MNXM728239) + O2 (MNXM735438)
Not balanced or not checked.
Compounds:
- monacolin L carboxylate (MNXM145623; chebi:79044), C19H29O4, charge -1, SMILES C[C@H]1C=C2C=C[C@H](C)[C@H](CC[C@@H](O)C[C@@H](O)CC(=O)[O-])[C@H]2CC1
- [Oxidized NADPH---hemoprotein reductase] (MNXM729103; keggC:C03161)
- H2O (WATER; mnx:WATER), H2O, charge 0, SMILES [H]O[H]
- dihydromonacolin L carboxylate (MNXM145633; chebi:79031), C19H31O4, charge -1, SMILES C[C@@H]1CC[C@@H]2[C@@H](CC[C@@H](O)C[C@@H](O)CC(=O)[O-])[C@@H](C)C=C[C@H]2C1
- [Reduced NADPH---hemoprotein reductase] (MNXM728239; keggC:C03024)
- O2 (MNXM735438; chebi:15379), O2, charge 0, SMILES O=O
EC numbers: 1.14.14.124 (dihydromonacolin L hydroxylase)

The same reaction in each source database:
- KEGG R10793 (dihydromonacolin L acid,[reduced NADPH---hemoprotein reductase]:oxygen oxidoreductase (3-hydroxylating)): Dihydromonacolin L acid + Oxygen + [Reduced NADPH---hemoprotein reductase] <=> Monacolin L acid + [Oxidized NADPH---hemoprotein reductase] + 2 H2O
